Pancreatic cancer (SBML model, repository biomodels-net/path2models)

Organism: Homo sapiens
Annotated as: KEGG hsa05212

Model of “Pancreatic cancer” in “Homo sapiens (human)”
Infiltrating ductal adenocarcinoma is the most common malignancy of the pancreas. When most investigators use the term 'pancreatic cancer' they are referring to pancreatic ductal adenocarcinoma (PDA). Normal duct epithelium progresses to infiltrating cancer through a series of histologically defined precursors (PanINs). The overexpression of HER-2/neu and activating point mutations in the K-ras gene occur early, inactivation of the p16 gene at an intermediate stage, and the inactivation of p53, SMAD4, and BRCA2 occur relatively late. Activated K-ras engages multiple effector pathways. Although EGF receptors are conventionally regarded as upstream activators of RAS proteins, they can also act as RAS signal transducers via RAS-induced autocrine activation of the EGFR family ligands. Moreover, PDA shows extensive genomic instability and aneuploidy. Telomere attrition and mutations in p53 and BRCA2 are likely to contribute to these phenotypes. Inactivation of the SMAD4 tumour suppressor gene leads to loss of the inhibitory influence of the transforming growth factor-beta signalling pathway.
Original Entry
KGML comment: “Creation date: Feb 4, 2010 16:32:20 +0900 (JST)”
KGML version was: 0.71

Compartments: Pancreatic cancer (size 1)

Species
- ERBB2: symbol qual_ERBB2; KEGG hsa:2064; GeneID 2064; OMIM:164870; Ensembl ENSG00000141736; UniProt P04626 ERBB2; hgnc HGNC:3430; EC 2.7.10.1. Original Kegg Entry Description for “ERBB2, CD340, HER-2, HER-2/neu, HER2, MLN_19, NEU, NGL, TKR1”: v-erb-b2 erythroblastic leukemia viral oncogene homolog 2, neuro/glioblastoma derived oncogene homolog (avian)
- KRAS: symbol qual_KRAS; KEGG hsa:3845; GeneID 3845; OMIM:190070; Ensembl ENSG00000133703; UniProt P01116 KRAS; hgnc HGNC:6407. Original Kegg Entry Description for “KRAS, C-K-RAS, K-RAS2A, K-RAS2B, K-RAS4A, K-RAS4B, KI-RAS, KRAS1, KRAS2, NS, NS3, RASK2”: v-Ki-ras2 Kirsten rat sarcoma viral oncogene homolog
- PIK3: symbol qual_PIK3; KEGG hsa:23533; KEGG hsa:5290; KEGG hsa:5291; KEGG hsa:5293; KEGG hsa:5294; KEGG hsa:5295; KEGG hsa:5296; KEGG hsa:8503. Original Kegg Entry Description for “PIK3R5, F730038I15Rik, FLJ26116, FOAP-2, P101-PI3K, p101”: phosphoinositide-3-kinase, regulatory subunit 5 Description for “PIK3CA, MGC142161, MGC142163, PI3K, p110-alpha”: phosphoinositide-3-kinase, catalytic, alpha polypeptide Description for “PIK3CB, DKFZp779K1237, MGC133043, P110BETA, PI3K, PI3KBETA, PIK3C1”: phosphoinositide-3-kinase, catalytic, beta polypeptide (EC:2.7.1.153) Description for “PIK3CD, P110DELTA, PI3K, p110D”: phosphoinositide-3-kinase, catalytic, delta polypeptide (EC:2.7.1.153) Description for “PIK3CG, PI3CG, PI3K, PI3Kgamma, PIK3”: p
- ARHGEF6: symbol qual_ARHGEF6; KEGG hsa:9459; GeneID 9459; OMIM:300267; Ensembl ENSG00000129675; UniProt Q15052 ARHGEF6; UniProt Q8N4Q3; hgnc HGNC:685. Original Kegg Entry Description for “ARHGEF6, COOL2, Cool-2, KIAA0006, MRX46, PIXA, alpha-PIX, alphaPIX”: Rac/Cdc42 guanine nucleotide exchange factor (GEF) 6
- AKT: symbol qual_AKT; KEGG hsa:10000; KEGG hsa:207; KEGG hsa:208; GeneID 10000; GeneID 207; GeneID 208; OMIM:611223; OMIM:164730. Original Kegg Entry Description for “AKT3, DKFZp434N0250, PKB-GAMMA, PKBG, PRKBG, RAC-PK-gamma, RAC-gamma, STK-2”: v-akt murine thymoma viral oncogene homolog 3 (protein kinase B, gamma) (EC:2.7.11.1) Description for “AKT1, AKT, MGC99656, PKB, PKB-ALPHA, PRKBA, RAC, RAC-ALPHA”: v-akt murine thymoma viral oncogene homolog 1 Description for “AKT2, PKBB, PKBBETA, PRKBB, RAC-BETA”: v-akt murine thymoma viral oncogene homolog 2
- RAC: symbol qual_RAC; KEGG hsa:5879; KEGG hsa:5880; KEGG hsa:5881; GeneID 5879; GeneID 5880; GeneID 5881; OMIM:602048; OMIM:602049. Original Kegg Entry Description for “RAC1, MGC111543, Rac-1, TC-25, p21-Rac1”: ras-related C3 botulinum toxin substrate 1 (rho family, small GTP binding protein Rac1) Description for “RAC2, EN-7, Gx, HSPC022”: ras-related C3 botulinum toxin substrate 2 (rho family, small GTP binding protein Rac2) Description for “RAC3”: ras-related C3 botulinum toxin substrate 3 (rho family, small GTP binding protein Rac3)
- IKBKG: symbol qual_IKBKG; KEGG hsa:1147; KEGG hsa:3551; KEGG hsa:8517; GeneID 1147; GeneID 3551; GeneID 8517; OMIM:600664; OMIM:603258. Original Kegg Entry Description for “CHUK, IKBKA, IKK-alpha, IKK1, IKKA, NFKBIKA, TCF16”: conserved helix-loop-helix ubiquitous kinase Description for “IKBKB, FLJ33771, FLJ36218, FLJ38368, FLJ40509, IKK-beta, IKK2, IKKB, MGC131801, NFKBIKB”: inhibitor of kappa light polypeptide gene enhancer in B-cells, kinase beta (EC:2.7.11.10) Description for “IKBKG, AMCBX1, FIP-3, FIP3, Fip3p, IKK-gamma, IP, IP1, IP2, IPD2, NEMO”: inhibitor of kappa light polypeptide gene enhancer in B-cells, kinase gamma
- RELA: symbol qual_RELA; KEGG hsa:4790; KEGG hsa:5970; GeneID 4790; GeneID 5970; OMIM:164011; OMIM:164014; Ensembl ENSG00000109320; Ensembl ENSG00000173039. Original Kegg Entry Description for “NFKB1, DKFZp686C01211, EBP-1, KBF1, MGC54151, NF-kappa-B, NF-kappaB, NFKB-p105, NFKB-p50, NFkappaB, p105, p50”: nuclear factor of kappa light polypeptide gene enhancer in B-cells 1 Description for “RELA, MGC131774, NFKB3, p65”: v-rel reticuloendotheliosis viral oncogene homolog A (avian)
- BAD: symbol qual_BAD; KEGG hsa:572; GeneID 572; OMIM:603167; Ensembl ENSG00000002330; UniProt Q92934 BAD; UniProt Q6FH21 BAD; hgnc HGNC:936. Original Kegg Entry Description for “BAD, BBC2, BCL2L8”: BCL2-associated agonist of cell death
- BCL2L1: symbol qual_BCL2L1; KEGG hsa:598; GeneID 598; OMIM:600039; Ensembl ENSG00000171552; UniProt Q07817 BCL2L1; UniProt Q5TE63; hgnc HGNC:992. Original Kegg Entry Description for “BCL2L1, BCL-XL/S, BCL2L, BCLX, BCLXL, BCLXS, Bcl-X, DKFZp781P2092, PPP1R52, bcl-xL, bcl-xS”: BCL2-like 1
- BRAF: symbol qual_BRAF; KEGG hsa:369; KEGG hsa:5894; KEGG hsa:673; GeneID 369; GeneID 5894; GeneID 673; OMIM:311010; OMIM:164760. Original Kegg Entry Description for “ARAF, A-RAF, ARAF1, PKS2, RAFA1”: v-raf murine sarcoma 3611 viral oncogene homolog (EC:2.7.11.1) Description for “RAF1, CRAF, NS5, Raf-1, c-Raf”: v-raf-1 murine leukemia viral oncogene homolog 1 Description for “BRAF, B-RAF1, BRAF1, FLJ95109, MGC126806, MGC138284, NS7, RAFB1”: v-raf murine sarcoma viral oncogene homolog B1 (EC:2.7.11.1)
- CASP9: symbol qual_CASP9; KEGG hsa:842; GeneID 842; OMIM:602234; Ensembl ENSG00000132906; UniProt P55211 CASP9; UniProt Q59GG2; UniProt B4E1A3 CASP9; hgnc HGNC:1511. Original Kegg Entry Description for “CASP9, APAF-3, APAF3, CASPASE-9c, ICE-LAP6, MCH6, PPP1R56”: caspase 9, apoptosis-related cysteine peptidase
- MAP2K1: symbol qual_MAP2K1; KEGG hsa:5604; GeneID 5604; OMIM:176872; Ensembl ENSG00000169032; UniProt Q02750 MAP2K1; UniProt A4QPA9; hgnc HGNC:6840; EC 2.7.12.2. Original Kegg Entry Description for “MAP2K1, MAPKK1, MEK1, MKK1, PRKMK1”: mitogen-activated protein kinase kinase 1 (EC:2.7.12.2)
- MAPK: symbol qual_MAPK; KEGG hsa:5594; KEGG hsa:5595; GeneID 5594; GeneID 5595; OMIM:176948; OMIM:601795; Ensembl ENSG00000100030; Ensembl ENSG00000102882. Original Kegg Entry Description for “MAPK1, ERK, ERK2, ERT1, MAPK2, P42MAPK, PRKM1, PRKM2, p38, p40, p41, p41mapk”: mitogen-activated protein kinase 1 Description for “MAPK3, ERK-1, ERK1, ERT2, HS44KDAP, HUMKER1A, MGC20180, P44ERK1, P44MAPK, PRKM3, p44-ERK1, p44-MAPK”: mitogen-activated protein kinase 3
- RALGDS: symbol qual_RALGDS; KEGG hsa:5900; GeneID 5900; OMIM:601619; Ensembl ENSG00000160271; UniProt Q12967 RALGDS; UniProt Q6KH11 RALGDS; UniProt Q6PCE1 RALGDS; UniProt Q6ZSD5 RALGDS. Original Kegg Entry Description for “RALGDS, FLJ20922, RGDS, RGF, RalGEF”: ral guanine nucleotide dissociation stimulator
- RAL: symbol qual_RAL; KEGG hsa:5898; KEGG hsa:5899; GeneID 5898; GeneID 5899; OMIM:179550; OMIM:179551; Ensembl ENSG00000006451; Ensembl ENSG00000144118. Original Kegg Entry Description for “RALA, MGC48949, RAL”: v-ral simian leukemia viral oncogene homolog A (ras related) Description for “RALB”: v-ral simian leukemia viral oncogene homolog B (ras related; GTP binding protein)
- RALBP1: symbol qual_RALBP1; KEGG hsa:10928; GeneID 10928; OMIM:605801; Ensembl ENSG00000017797; UniProt Q15311 RALBP1; hgnc HGNC:9841. Original Kegg Entry Description for “RALBP1, RIP1, RLIP1, RLIP76”: ralA binding protein 1
- PLD1: symbol qual_PLD1; KEGG hsa:5337; GeneID 5337; OMIM:602382; Ensembl ENSG00000075651; UniProt Q13393 PLD1; UniProt Q59EA4; hgnc HGNC:9067; EC 3.1.4.4. Original Kegg Entry Description for “PLD1”: phospholipase D1, phosphatidylcholine-specific (EC:3.1.4.4)
- MAPK: symbol qual_MAPK_1; KEGG hsa:5599; KEGG hsa:5601; KEGG hsa:5602; GeneID 5599; GeneID 5601; GeneID 5602; OMIM:601158; OMIM:602896. Original Kegg Entry Description for “MAPK8, JNK, JNK1, JNK1A2, JNK21B1/2, PRKM8, SAPK1”: mitogen-activated protein kinase 8 Description for “MAPK9, JNK-55, JNK2, JNK2A, JNK2ALPHA, JNK2B, JNK2BETA, PRKM9, SAPK, p54a, p54aSAPK”: mitogen-activated protein kinase 9 (EC:2.7.11.24) Description for “MAPK10, FLJ12099, FLJ33785, JNK3, JNK3A, MGC50974, PRKM10, p493F12, p54bSAPK”: mitogen-activated protein kinase 10 (EC:2.7.11.24)
- TGFA: symbol qual_TGFA; KEGG hsa:7039; GeneID 7039; OMIM:190170; Ensembl ENSG00000163235; UniProt P01135 TGFA; hgnc HGNC:11765. Original Kegg Entry Description for “TGFA, TFGA”: transforming growth factor, alpha
- EGF: symbol qual_EGF; KEGG hsa:1950; GeneID 1950; OMIM:131530; Ensembl ENSG00000138798; UniProt P01133 EGF; UniProt E7EVD2 EGF; hgnc HGNC:3229. Original Kegg Entry Description for “EGF, HOMG4, URG”: epidermal growth factor
- JAK1: symbol qual_JAK1; KEGG hsa:3716; GeneID 3716; OMIM:147795; Ensembl ENSG00000162434; UniProt P23458 JAK1; hgnc HGNC:6190; EC 2.7.10.2. Original Kegg Entry Description for “JAK1, JAK1A, JAK1B, JTK3”: Janus kinase 1 (EC:2.7.10.2)
- STAT3: symbol qual_STAT3; KEGG hsa:6774; GeneID 6774; OMIM:102582; Ensembl ENSG00000168610; UniProt P40763 STAT3; hgnc HGNC:11364. Original Kegg Entry Description for “STAT3, APRF, FLJ20882, HIES, MGC16063”: signal transducer and activator of transcription 3 (acute-phase response factor)
- STAT1: symbol qual_STAT1; KEGG hsa:6772; GeneID 6772; OMIM:600555; Ensembl ENSG00000115415; UniProt P42224 STAT1; hgnc HGNC:11362. Original Kegg Entry Description for “STAT1, CANDF7, DKFZp686B04100, ISGF-3, STAT91”: signal transducer and activator of transcription 1, 91kDa
- VEGFB: symbol qual_VEGFB; KEGG hsa:2277; KEGG hsa:5228; KEGG hsa:7422; KEGG hsa:7423; KEGG hsa:7424; GeneID 2277; GeneID 5228; GeneID 7422. Original Kegg Entry Description for “FIGF, VEGF-D, VEGFD”: c-fos induced growth factor (vascular endothelial growth factor D) Description for “PGF, D12S1900, PGFL, PLGF, PlGF-2, SHGC-10760”: placental growth factor Description for “VEGFA, MGC70609, MVCD1, VEGF, VPF”: vascular endothelial growth factor A Description for “VEGFB, VEGFL, VRF”: vascular endothelial growth factor B Description for “VEGFC, Flt4-L, VRP”: vascular endothelial growth factor C
- CDKN2A: symbol qual_CDKN2A; KEGG hsa:1029; GeneID 1029; OMIM:600160; Ensembl ENSG00000147889; UniProt P42771 CDKN2A; UniProt Q8N726 CDKN2A; UniProt A5X2G7 CDKN2A; UniProt G3XAG3 CDKN2A. Original Kegg Entry Description for “CDKN2A, ARF, CDK4I, CDKN2, CMM2, INK4, INK4A, MLM, MTS-1, MTS1, P14, P14ARF, P16, P16-INK4A, P16INK4, P16INK4A, P19, P19ARF, TP16”: cyclin-dependent kinase inhibitor 2A (melanoma, p16, inhibits CDK4)
- CDC42: symbol qual_CDC42; KEGG hsa:5879; KEGG hsa:5880; KEGG hsa:5881; KEGG hsa:998; GeneID 5879; GeneID 5880; GeneID 5881; GeneID 998. Original Kegg Entry Description for “RAC1, MGC111543, Rac-1, TC-25, p21-Rac1”: ras-related C3 botulinum toxin substrate 1 (rho family, small GTP binding protein Rac1) Description for “RAC2, EN-7, Gx, HSPC022”: ras-related C3 botulinum toxin substrate 2 (rho family, small GTP binding protein Rac2) Description for “RAC3”: ras-related C3 botulinum toxin substrate 3 (rho family, small GTP binding protein Rac3) Description for “CDC42, CDC42Hs, G25K”: cell division cycle 42 (GTP binding protein, 25kDa)
- CDK: symbol qual_CDK; KEGG hsa:1019; KEGG hsa:1021; GeneID 1019; GeneID 1021; OMIM:123829; OMIM:603368; Ensembl ENSG00000135446; Ensembl ENSG00000105810. Original Kegg Entry Description for “CDK4, CMM3, MGC14458, PSK-J3”: cyclin-dependent kinase 4 Description for “CDK6, MGC59692, PLSTIRE”: cyclin-dependent kinase 6 (EC:2.7.11.22)
- RB1: symbol qual_RB1; KEGG hsa:5925; GeneID 5925; OMIM:614041; Ensembl ENSG00000139687; UniProt P06400 RB1; hgnc HGNC:9884. Original Kegg Entry Description for “RB1, OSRC, RB, p105-Rb, pRb, pp110”: retinoblastoma 1
- E2F: symbol qual_E2F; KEGG hsa:1869; KEGG hsa:1870; KEGG hsa:1871; GeneID 1869; GeneID 1870; GeneID 1871; OMIM:189971; OMIM:600426. Original Kegg Entry Description for “E2F1, E2F-1, RBAP1, RBBP3, RBP3”: E2F transcription factor 1 Description for “E2F2, E2F-2”: E2F transcription factor 2 Description for “E2F3, DKFZp686C18211, E2F-3, KIAA0075, MGC104598”: E2F transcription factor 3
- TGFB: symbol qual_TGFB; KEGG hsa:7040; KEGG hsa:7042; KEGG hsa:7043; GeneID 7040; GeneID 7042; GeneID 7043; OMIM:190180; OMIM:190220. Original Kegg Entry Description for “TGFB1, CED, DPD1, LAP, TGFB, TGFbeta”: transforming growth factor, beta 1 Description for “TGFB2, MGC116892, TGF-beta2”: transforming growth factor, beta 2 Description for “TGFB3, ARVD, FLJ16571, TGF-beta3”: transforming growth factor, beta 3
- TGFBR1: symbol qual_TGFBR1; KEGG hsa:7046; GeneID 7046; OMIM:190181; Ensembl ENSG00000106799; UniProt P36897 TGFBR1; UniProt Q5T7S2; hgnc HGNC:11772; EC 2.7.11.30. Original Kegg Entry Description for “TGFBR1, AAT5, ACVRLK4, ALK-5, ALK5, LDS1A, LDS2A, MSSE, SKR4, TGFR-1”: transforming growth factor, beta receptor 1 (EC:2.7.11.30)
- TGFBR2: symbol qual_TGFBR2; KEGG hsa:7048; GeneID 7048; OMIM:190182; Ensembl ENSG00000163513; UniProt P37173 TGFBR2; UniProt D2JYI1; UniProt A3QNQ0; hgnc HGNC:11773. Original Kegg Entry Description for “TGFBR2, AAT3, FAA3, LDS1B, LDS2B, MFS2, RIIC, TAAD2, TGFR-2, TGFbeta-RII”: transforming growth factor, beta receptor II (70/80kDa)
- SMAD: symbol qual_SMAD; KEGG hsa:4087; KEGG hsa:4088; GeneID 4087; GeneID 4088; OMIM:601366; OMIM:603109; Ensembl ENSG00000175387; Ensembl ENSG00000166949. Original Kegg Entry Description for “SMAD2, JV18, JV18-1, MADH2, MADR2, MGC22139, MGC34440, hMAD-2, hSMAD2”: SMAD family member 2 Description for “SMAD3, DKFZp586N0721, DKFZp686J10186, HSPC193, HsT17436, JV15-2, LDS1C, MADH3, MGC60396”: SMAD family member 3
- SMAD4: symbol qual_SMAD4; KEGG hsa:4089; GeneID 4089; OMIM:600993; Ensembl ENSG00000141646; UniProt Q13485 SMAD4; hgnc HGNC:6770. Original Kegg Entry Description for “SMAD4, DPC4, JIP, MADH4”: SMAD family member 4
- TP53: symbol qual_TP53; KEGG hsa:7157; GeneID 7157; OMIM:191170; Ensembl ENSG00000141510; UniProt P04637 TP53; UniProt Q53GA5; hgnc HGNC:11998. Original Kegg Entry Description for “TP53, FLJ92943, LFS1, P53, TRP53”: tumor protein p53
- BRCA2: symbol qual_BRCA2; KEGG hsa:675; GeneID 675; OMIM:600185; Ensembl ENSG00000139618; UniProt P51587 BRCA2; hgnc HGNC:1101. Original Kegg Entry Description for “BRCA2, BRCC2, BROVCA2, FACD, FAD, FAD1, FANCB, FANCD, FANCD1, GLM3, PNCA2”: breast cancer 2, early onset
- RAD51: symbol qual_RAD51; KEGG hsa:5888; GeneID 5888; OMIM:179617; Ensembl ENSG00000051180; UniProt Q06609 RAD51; UniProt Q6ZNA8 RAD51; hgnc HGNC:9817. Original Kegg Entry Description for “RAD51, BRCC5, HRAD51, HsRad51, HsT16930, RAD51A, RECA”: RAD51 homolog (S. cerevisiae)
- EGFR: symbol qual_EGFR; KEGG hsa:1956; GeneID 1956; OMIM:131550; Ensembl ENSG00000146648; UniProt P00533 EGFR; hgnc HGNC:3236; EC 2.7.10.1. Original Kegg Entry Description for “EGFR, ERBB, ERBB1, HER1, PIG61, mENA”: epidermal growth factor receptor
- CCND1: symbol qual_CCND1; KEGG hsa:595; GeneID 595; OMIM:168461; Ensembl ENSG00000110092; UniProt P24385 CCND1; UniProt Q6FI00; hgnc HGNC:1582. Original Kegg Entry Description for “CCND1, BCL1, D11S287E, PRAD1, U21B31”: cyclin D1
- Apoptosis: symbol qual_Apoptosis; KEGG hsa04210; GO:0006915. Original Kegg Entry Apoptosis - Homo sapiens (human)
- MAPK signaling pathway: symbol qual_MAPK_signaling_pathway; KEGG hsa04010. Original Kegg Entry MAPK signaling pathway - Homo sapiens (human)
- ErbB signaling pathway: symbol qual_ErbB_signaling_pathway; KEGG hsa04012. Original Kegg Entry ErbB signaling pathway - Homo sapiens (human)
- Jak-STAT signaling pathway: symbol qual_JakSTAT_signaling_pathway; KEGG hsa04630; GO:0007259. Original Kegg Entry Jak-STAT signaling pathway - Homo sapiens (human)
- p53 signaling pathway: symbol qual_p53_signaling_pathway; KEGG hsa04115. Original Kegg Entry p53 signaling pathway - Homo sapiens (human)
- TGF-beta signaling pathway: symbol qual_TGFbeta_signaling_pathway; KEGG hsa04350; GO:0007179. Original Kegg Entry TGF-beta signaling pathway - Homo sapiens (human)
- Cell cycle: symbol qual_Cell_cycle; KEGG hsa04110; GO:0000278. Original Kegg Entry Cell cycle - Homo sapiens (human)
- VEGF signaling pathway: symbol qual_VEGF_signaling_pathway; KEGG hsa04370; GO:0048010. Original Kegg Entry VEGF signaling pathway - Homo sapiens (human)
- Phosphatidylinositol-3,4,5-trisphosphate: symbol qual_Phosphatidylinositol345trisphosphate; KEGG C05981; CHEBI:16618. Original Kegg Entry 1,2-Diacyl-sn-glycero-3-phospho-(1'-myo-inositol-3',4',5'-bisphosphate) All given names: Phosphatidylinositol-3,4,5-trisphosphate 1-Phosphatidyl-1D-myo-inositol 3,4,5-trisphosphate 1,2-Diacyl-sn-glycero-3-phospho-(1'-myo-inositol-3',4',5'-bisphosphate) Formula: C11H20O22P4R2
- Phosphatidate: symbol qual_Phosphatidate; KEGG C00416; CHEBI:16337. Original Kegg Entry 3-sn-Phosphatidate All given names: Phosphatidate Phosphatidic acid 1,2-Diacyl-sn-glycerol 3-phosphate 3-sn-Phosphatidate Formula: C5H7O8PR2
- undefined: symbol qual_undefined; KEGG hsa:2064; KEGG hsa:1956. Original Kegg Entry This species is a group, consisting of 2 components: ERBB2 EGFR

Logical rules
- ERBB2: 
   inputs: EGFR (regulates)
- CCND1: 
   inputs: CDK (regulates)
- TGFBR2: 
   inputs: TGFBR1 (regulates)
- RAD51: 
   inputs: BRCA2 (regulates)
- PIK3: 
   inputs: KRAS (activates)
- PIK3: 
   inputs: Phosphatidylinositol-3,4,5-trisphosphate (activates)
- ARHGEF6: 
   inputs: Phosphatidylinositol-3,4,5-trisphosphate (activates)
- RAC: 
   inputs: ARHGEF6 (activates)
- RELA: 
   inputs: RAC (activates)
- AKT: 
   inputs: Phosphatidylinositol-3,4,5-trisphosphate (activates)
- RELA: 
   inputs: IKBKG (activates)
- BRAF: 
   inputs: KRAS (activates)
- RALGDS: 
   inputs: KRAS (activates)
- RAL: 
   inputs: RALGDS (activates)
- RALBP1: 
   inputs: RAL (activates)
- PLD1: 
   inputs: RAL (activates)
- Phosphatidate: 
   inputs: PLD1 (activates)
- EGFR: 
   inputs: TGFA (activates)
- EGFR: 
   inputs: EGF (activates)
- Phosphatidylinositol-3,4,5-trisphosphate: 
   inputs: PIK3 (activates)
- AKT: 
   inputs: Phosphatidylinositol-3,4,5-trisphosphate (activates)
- BCL2L1: 
   inputs: AKT (activates)
- JAK1: 
   inputs: undefined (activates)
- undefined: 
   inputs: TGFB (activates)
- IKBKG: 
   inputs: AKT (activates)
- MAP2K1: 
   inputs: BRAF (activates)
- MAPK (qual_MAPK): 
   inputs: MAP2K1 (activates)
- MAPK (qual_MAPK_1): 
   inputs: MAP2K1 (activates)
- STAT3: 
   inputs: JAK1 (activates)
- STAT1: 
   inputs: JAK1 (activates)
- RB1: 
   inputs: undefined (activates)
- SMAD: 
   inputs: undefined (activates)
- BCL2L1: 
   inputs: BAD (inhibits)
- CDC42: 
   inputs: RALBP1 (inhibits)
- BAD: 
   inputs: AKT (inhibits)
- CASP9: 
   inputs: AKT (inhibits)
- SMAD4: 
   inputs: SMAD (regulates)
- E2F: 
   inputs: RB1 (regulates)
- CDK: 
   inputs: CDKN2A (regulates)
- PIK3: 
   inputs: undefined (regulates)
- RELA: 
   inputs: AKT (regulates)
- VEGFB: 
   inputs: RELA (activates)
- VEGFB: 
   inputs: STAT3 (activates)
- VEGFB: 
   inputs: STAT1 (activates)